Equation: (RS)-1-benzyl-1,2,3,4-tetrahydroisoquinoline + S-adenosyl-L-methionine = N-methyl-(RS)-1-benzyl-1,2,3,4-tetrahydroisoquinoline + S-adenosyl-L-homocysteine + H(+)
Left side:
- (RS)-1-benzyl-1,2,3,4-tetrahydroisoquinoline [1-benzyl-1,2,3,4-tetrahydroisoquinolin-2-ium]: CHEBI:57902; formula C16H18N, charge 1; SMILES c1ccc(CC2[NH2+]CCc3ccccc32)cc1
- S-adenosyl-L-methionine [S-adenosyl-L-methionine zwitterion]: CHEBI:59789; formula C15H23N6O5S, charge 1; SMILES C[S+](CC[C@H]([NH3+])C(=O)[O-])C[C@H]1O[C@@H](n2cnc3c(N)ncnc32)[C@H](O)[C@@H]1O
Right side:
- N-methyl-(RS)-1-benzyl-1,2,3,4-tetrahydroisoquinoline [1-benzyl-2-methyl-1,2,3,4-tetrahydroisoquinolinium]: CHEBI:57598; formula C17H20N, charge 1; SMILES C[NH+]1CCc2ccccc2C1Cc1ccccc1
- S-adenosyl-L-homocysteine [S-adenosyl-L-homocysteine zwitterion]: CHEBI:57856; formula C14H20N6O5S, charge 0; SMILES Nc1ncnc2c1ncn2[C@@H]1O[C@H](CSCC[C@H]([NH3+])C(=O)[O-])[C@@H](O)[C@H]1O
- H(+) [hydron]: CHEBI:15378; formula H, charge 1; SMILES [H+]
Reaction SMILES (left to right): C1=CC=C(CC2[NH2+]CCC3=CC=CC=C32)C=C1.C[S+](CC[C@H]([NH3+])C(=O)[O-])C[C@H]1O[C@@H](N2C=NC3=C2N=CN=C3N)[C@H](O)[C@@H]1O>>C[NH+]1CCC2=CC=CC=C2C1CC1=CC=CC=C1.NC1=NC=NC2=C1N=CN2[C@@H]1O[C@H](CSCC[C@H]([NH3+])C(=O)[O-])[C@@H](O)[C@H]1O.[H+]
Status: approved, chemically balanced.

Enzyme classification: EC 2.1.1.115, (RS)-1-benzyl-1,2,3,4-tetrahydroisoquinoline N-methyltransferase
Gene Ontology function: GO:0030776 (RS)-1-benzyl-1,2,3,4-tetrahydroisoquinoline N-methyltransferase activity
Cross-references: MetaCyc 2.1.1.115-RXN; KEGG R04713
Comment: Published in: Frenzel, T., Zenk, M.H. Purification and characterization of three isoforms of S-adenosyl-L-methionine: (R,S)-tetrahydrobenzyl-isoquinoline N-methyltransferase from Berberis koetineana cell cultures. Phytochemistry 29 (1990) 3491–3497.
Rhea entry RHEA:13005.
